# Stat5b, signal transducer and activator of transcription 5B (Rattus norvegicus)

Lipid-related gene in the LIPID MAPS Proteome Database (LMP012474). Gene ID 25126. UniProt P52632.

Alternate names: signal transducer and activator of transcription 5B; Signal transducer and activator of transcription 5a;
Map Location: 10q32.1
Summary: member of the STAT family of transcription factors; may mediate biological actions of several interleukins and growth hormones; may be associated with mammary gland development and lactation [RGD, Feb 2006]
Function: Carries out a dual function: signal transduction and activation of transcription. Mediates cellular responses to the cytokine KITLG/SCF and other growth factors. Binds to the GAS element and activates PRL-induced transcription (By similarity)
Ptm: Tyrosine phosphorylated. Tyrosine phosphorylated in response to signaling via activated FLT3 and KIT, resulting in translocation to the nucleus. Alternatively, can be phosphorylated by JAK2 (By similarity). Phosphoryation at Tyr-699 by PTK6 or HCK leads to an increase of its transcriptional activity (By similarity). Dephosphorylation on tyrosine residues by PTPN2 negatively regulates prolactin signaling pathway (By similarity)
Similarity: Belongs to the transcription factor STAT family
Similarity: Contains 1 SH2 domain. {ECO:0000255 PROSITE- ProRule:PRU00191}.
Subcellular Location: Cytoplasm . Nucleus . Note=Translocated into the nucleus in response to phosphorylation
Subunit: Forms a homodimer or a heterodimer with a related family member. Binds NR3C1. Interacts with NCOA1 and SOCS7 (By similarity). Interacts (via SH2 domain) with INSR
KEGG pathways: Acute myeloid leukemia; Chemokine signaling pathway; Chronic myeloid leukemia; ErbB signaling pathway; Hepatitis B; HTLV-I infection; Jak-STAT signaling pathway; Measles; Pathways in cancer; Prolactin signaling pathway; Viral carcinogenesis
Reactome pathways: Cytokine Signaling in Immune system; Disease; Downstream signal transduction; Growth hormone receptor signaling; Immune System; Interleukin-2 signaling; Interleukin-3, 5 and GM-CSF signaling; Interleukin-7 signaling; Nuclear signaling by ERBB4; Prolactin receptor signaling; Signaling by ERBB4; Signaling by FGFR1 fusion mutants; Signaling by FGFR1 mutants; Signaling by FGFR in disease; Signaling by FGFR mutants; Signaling by Interleukins; Signaling by Leptin; Signaling by PDGF; Signaling by SCF-KIT; Signal Transduction
GO function: calcium ion binding (IEA); chromatin binding (IDA); DNA binding (IDA); double-stranded DNA binding (IDA); protein dimerization activity (ISS); RNA polymerase II core promoter sequence-specific DNA binding (IEA); sequence-specific DNA binding (IDA); sequence-specific DNA binding transcription factor activity (IDA); signal transducer activity (IEA)
GO process: 2-oxoglutarate metabolic process (IEA); acute-phase response (IDA); allantoin metabolic process (IEA); cellular response to epidermal growth factor stimulus (IDA); cellular response to growth factor stimulus (ISS); citrate metabolic process (IEA); creatine metabolic process (IEA); creatinine metabolic process (IEA); development of secondary female sexual characteristics (IEA); development of secondary male sexual characteristics (IEA); fatty acid metabolic process (IEA); female pregnancy (IEA); isoleucine metabolic process (IEA); JAK-STAT cascade (IDA); JAK-STAT cascade involved in growth hormone signaling pathway (IEA); lactation (IEA); lipid storage (IEA); liver development (IDA); luteinization (IDA); natural killer cell differentiation (IEA); negative regulation of apoptotic process (IEA); negative regulation of erythrocyte differentiation (IEA); oxaloacetate metabolic process (IEA); Peyer's patch development (IEA); positive regulation of activated T cell proliferation (IEA); positive regulation of B cell differentiation (IEA); positive regulation of cellular component movement (IMP); positive regulation of gamma-delta T cell differentiation (IEA); positive regulation of inflammatory response (IEA); positive regulation of interleukin-2 biosynthetic process (IEA); positive regulation of mitotic cell cycle (IEA); positive regulation of multicellular organism growth (IEA); positive regulation of natural killer cell differentiation (IEA); positive regulation of natural killer cell mediated cytotoxicity (IEA); positive regulation of natural killer cell proliferation (IEA); positive regulation of smooth muscle cell proliferation (IMP); positive regulation of transcription from RNA polymerase II promoter (ISS); progesterone metabolic process (IEA); prolactin signaling pathway (ISS); regulation of cell adhesion (IEA); regulation of epithelial cell differentiation (IEA); regulation of steroid metabolic process (IEA); regulation of transcription, DNA-templated (IDA); response to estradiol (IEA); response to ethanol (IEP); response to hypoxia (IEP); response to interleukin-15 (IEA); response to interleukin-2 (IEA); response to interleukin-4 (IEA); response to lipopolysaccharide (IDA); response to peptide hormone (IDA); succinate metabolic process (IEA); taurine metabolic process (IEA); T cell differentiation in thymus (IEA); T cell homeostasis (IEA); transcription from RNA polymerase II promoter (IDA); valine metabolic process (IEA)
GO component: cytoplasm (ISS); cytosol (IDA); nucleus (IDA)
Domains: EF-hand domain pair; SH2 domain; STAT transcription factor, DNA-binding; STAT transcription factor, DNA-binding, subdomain; STAT transcription factor, all-alpha; STAT transcription factor, coiled coil; STAT transcription factor, protein interaction; Transcription factor STAT; p53-like transcription factor, DNA-binding